Target: SLN
Organism: Homo sapiens
Identifier: O00631
Protein name: Sarcolipin

Regulation collected from pathway and interaction resources:
CAMK2A (Calcium/calmodulin-dependent protein kinase type II subunit alpha) inhibits SLN [PhosphoSite, SIGNOR, iPTMnet; PMID 19631655, 23455424, 27378083, 32668157]
ANK1 (Ankyrin-1) inhibits SLN [SIGNOR; PMID 28487373]
AR (Androgen receptor) regulates transcription of SLN [HTRIdb; PMID 20610535]
Phosphorylation at Thr5 by CAMK2A [PhosphoSite, SIGNOR; PMID 23455424]
Binding partners, no direction known: PLN [HINT, HPRD, SPIKE; PMID 12032137, 12692302, 16189514]

Intercellular roles and location: intracellular, transmembrane, transmembrane predicted